Pathway figure: Pharmacological Modulation of Nrf2/HO-1 Signaling Pathway as a Therapeutic Target of Parkinson’s Disease
Paper: Pharmacological Modulation of Nrf2/HO-1 Signaling Pathway as a Therapeutic Target of Parkinson’s Disease. Yumin Wang, et al. Front Pharmacol. 2021;12:757161. PMC8650509, F1
Possible Homo sapiens genes, matched automatically to the figure's text: SOD2, CAT, RAC1, SNCA, PINK1
Possible Mus musculus genes, matched automatically to the figure's text: Sod2, H20, Cat, Sod3, Sod1, Rac1, Snca, Pink1, da

Caption: The schematic pathway of major sources of oxidative stress (OS) and induction of DA neuron death in Parkinson’s disease (PD).
